Reaction: ATP + L-alpha-Aminobutyrate + L-alpha-Methyl glutamate <-> ADP + Phosphate + L-alpha-Methyl-gamma-glutamyl-L-alpha-aminobutyrate (SABIO-RK)

Escherichia coli: glutamate---cysteine ligase (EC 6.3.2.2), gshA (P0A6W9), gshA (P0A6X0), gshA (Q8X900). Source: Escherichia coli gamma-Glutamylcysteine Synthetase (PMID 11675389).
  L-alpha-Aminobutyrate + L-alpha-Methyl glutamate + ATP => ADP + Phosphate + L-alpha-Methyl-gamma-glutamyl-L-alpha-aminobutyrate; cofactor Mg2+; recombinant; pH 8.2, 37 °C; Km(L-alpha-Methyl glutamate) 0.0039 ± 0.0004 M, concentration(Mg2+) 0.025 M, concentration(ATP) 0.01 M, Vmax 6.611 ± 0.25 mol s^-1 g^-1, concentration(L-alpha-Aminobutyrate) 0.025 M
  L-alpha-Methyl glutamate + L-alpha-Aminobutyrate + ATP => ADP + L-alpha-Methyl-gamma-glutamyl-L-alpha-aminobutyrate + Phosphate; cofactor Mn2+; recombinant; pH 8.2, 37 °C; Km(L-alpha-Methyl glutamate) 0.00041 ± 7e-05 M, concentration(L-alpha-Aminobutyrate) 0.025 M, concentration(ATP) 0.01 M, Vmax 11.03 ± 1.694 mol s^-1 g^-1, concentration(Mn2+) 0.01 M